A lipid-related gene of Danio rerio (LIPID MAPS Proteome Database).

GO function: beta-galactoside (CMP) alpha-2,3-sialyltransferase activity (ISS)
GO process: protein glycosylation (IEA); sialylation (ISS)
GO component: integral component of Golgi membrane (IEA)
Domains: Glycosyl transferase, family 29; Sialyltransferase

Together, these records describe st3gal2l, ST3 beta-galactoside alpha-2,3-sialyltransferase 2, like (Danio rerio).